RCN2 (SGD:S000005746)
Organism: Saccharomyces cerevisiae S288C
Type: Gene Ontology causal activity model

Annotated activities:
- RCN2 has no recorded biological process [no data found: GO_REF:0000015]
- RCN2 has no recorded molecular function [no data found: GO_REF:0000015]
Other statements:
- RCN2 (located in cytoplasm) [high throughput direct assay: PMID 14562095]